Gallic Acid
organism not stated, Comparative Toxicogenomics Database, MeSH D005707

Interactions in context:
- CAT protein inhibits the reaction [Gallic Acid results in increased activity of MGST1 protein] (PMID 16125204)
- Gallic Acid inhibits the reaction [IL1B protein results in increased expression of PTGS2 protein] (PMID 22245431)
- Gallic Acid inhibits the reaction [XDH protein alternative form results in increased chemical synthesis of Uric Acid] (PMID 19231354)
- Gallic Acid inhibits the reaction [XDH protein alternative form results in increased reduction of bis(2,9-dimethyl-1,10-phenanthroline)copper(II)] (PMID 19231354)
